Organism: Colwellia psychrerythraea (strain 34H / ATCC BAA-681) (Vibrio psychroerythus)

Sub-pathway: D-glyceraldehyde 3-phosphate and acetaldehyde from 2-deoxy-alpha-D-ribose 1-phosphate
Step 1 of 2: Phosphopentomutase, gene deoB (CPS_1976), UniProt Q483R0, EC 5.4.2.7
  2-deoxy-alpha-D-ribose 1-phosphate = 2-deoxy-D-ribose 5-phosphate [RHEA:27658]
  alpha-D-ribose 1-phosphate = D-ribose 5-phosphate [RHEA:18793]
  Cofactors: Mn(2+)
  Location: Cytoplasm
  Evidence for the pathway: by sequence model

Pathway: 2-deoxy-D-ribose 1-phosphate degradation (carbohydrate degradation) in Colwellia psychrerythraea (strain 34H / ATCC BAA-681) (Vibrio psychroerythus).
